Organism: Homo sapiens
Source: CORUM
Cell line: 293T-REx cells
Purification: cosedimentation through density gradient; tandem affinity purification
Reference: PMID 22325352

Subunits (4):
- PCGF2 (polycomb group ring finger 2): Polycomb group RING finger protein 2
- RING1 (ring finger protein 1): E3 ubiquitin-protein ligase RING1
- RNF2 (ring finger protein 2): E3 ubiquitin-protein ligase RING2
- RYBP (RING1 and YY1 binding protein): RING1 and YY1-binding protein

Complex: PRC1.2a complex
PCGF2 target genes were enriched for Gene Ontology terms such as epithelial cell differentiation and embryonic pattern specification.
Functions: regulation of DNA-templated transcription; PRC1 complex
